One subsystem of iECDH10B_1368, a genome-scale metabolic model of Escherichia coli str. K-12 substr. DH10B: 227 reactions and 179 genes (part 2 of 2).

reaction | equation | compartment | EC | gene rule | PMID
Sirohydrochlorin dehydrogenase (NAD) | Dihydrosirohydrochlorin + NAD+ → H+ + NADH + Sirohydrochlorin | cytosol | 1.3.1.76 | cysG [ECDH10B_3544] | -
Sirohydrochlorin cobaltochelatase | Co2+ + Dihydrosirohydrochlorin → Cobalt-precorrin-2 + 2 H+ | cytosol | 4.99.1.3 | cysG [ECDH10B_3544] | -
Uroporphyrinogen decarboxylase (uroporphyrinogen III) | 4 H+ + Uroporphyrinogen III → 4 CO2 + Coproporphyrinogen III | cytosol | 4.1.1.37 | hemE [ECDH10B_4186] | -
Coproporphyrinogen oxidase (O2 required) | Coproporphyrinogen III + 2 H+ + O2 → 2 CO2 + 2 H2O + Protoporphyrinogen IX | cytosol | 1.3.3.3 | hemF [ECDH10B_2601] | -
Protoporphyrinogen oxidase (aerobic) | 1.5 O2 + Protoporphyrinogen IX → 3 H2O + Protoporphyrin | cytosol | 1.3.3.4 | hemG [ECDH10B_4039] | -
Protoporphyrinogen oxidase (anaerobic) | 3 Fumarate + Protoporphyrinogen IX → Protoporphyrin + 3 Succinate | cytosol | 1.3.3.4 | hemG [ECDH10B_4039] | -
Oxygen Independent coproporphyrinogen-III oxidase | 2 S-Adenosyl-L-methionine + Coproporphyrinogen III → 2 CO2 + 2 5'-Deoxyadenosine + 2 L-Methionine + Protoporphyrinogen IX | cytosol | 1.3.98.3, 1.3.99.22 | hemN [ECDH10B_4057] | -
O-Phospho-4-hydroxy-L-threonine:2-oxoglutarate aminotransferase | L-Glutamate + 2-Oxo-3-hydroxy-4-phosphobutanoate ⇌ 2-Oxoglutarate + O-Phospho-4-hydroxy-L-threonine | cytosol | 2.6.1.52 | serC [ECDH10B_0977] | -
2-succinyl-5-enolpyruvyl-6-hydroxy-3-cyclohexene-1-carboxylate synthase | 2-Oxoglutarate + H+ + Isochorismate → 2-succinyl-5-enolpyruvyl-6-hydroxy-3-cyclohexene-1-carboxylate + CO2 | cytosol | 2.2.1.9 | menD [ECDH10B_2425] | -
2-succinyl-6-hydroxy-2,4-cyclohexadiene 1-carboxylate synthase | 2-succinyl-5-enolpyruvyl-6-hydroxy-3-cyclohexene-1-carboxylate → 2-Succinyl-6-hydroxy-2,4-cyclohexadiene-1-carboxylate + Pyruvate | cytosol | 4.2.99.20 | yfbB [ECDH10B_2424] | -
O-succinylbenzoate-CoA synthase | 2-Succinyl-6-hydroxy-2,4-cyclohexadiene-1-carboxylate → H2O + O-Succinylbenzoate | cytosol | 4.2.1.113 | menC [ECDH10B_2422] | -
O-succinylbenzoate-CoA ligase | ATP + CoA + O-Succinylbenzoate → AMP + Diphosphate + O-Succinylbenzoyl-CoA | cytosol | 6.2.1.26 | menE [ECDH10B_2421] | -
1,4-dihydroxy-2-napthoyl-CoA synthase | H+ + O-Succinylbenzoyl-CoA → 1,4-dihydroxy-2-napthoyl-CoA + H2O | cytosol | - | menB [ECDH10B_2423] | -
1,4-dihydroxy-2-napthoyl-CoA thioesterase | 1,4-dihydroxy-2-napthoyl-CoA + H2O → CoA + 1,4-Dihydroxy-2-naphthoate + H+ | cytosol | - | ybgC [ECDH10B_0803] | -
Naphthoate synthase | O-Succinylbenzoyl-CoA → CoA + 1,4-Dihydroxy-2-naphthoate | cytosol | 4.1.3.36 | menB [ECDH10B_2423] | -
4-Hydroxy-L-threonine synthase | H2O + O-Phospho-4-hydroxy-L-threonine → 4-Hydroxy-L-threonine + Phosphate | cytosol | 4.2.3.1 | thrC [ECDH10B_0004] | -
4-Hydroxy-L-threonine kinase | 4-Hydroxy-L-threonine + ATP → ADP + H+ + O-Phospho-4-hydroxy-L-threonine | cytosol | 2.7.1 | thrB [ECDH10B_0003] | -
4-amino-2-methyl-5-phosphomethylpyrimidine synthetase | 5-amino-1-(5-phospho-D-ribosyl)imidazole + H2O + NAD+ → 4-Amino-2-methyl-5-phosphomethylpyrimidine + 2 Formate + 3 H+ + NADH | cytosol | - | thiC [ECDH10B_4183] | -
Phosphomethylpyrimidine kinase | 4-Amino-2-methyl-5-phosphomethylpyrimidine + ATP → 2-Methyl-4-amino-5-hydroxymethylpyrimidine diphosphate + ADP | cytosol | 2.7.4.7 | thiD [ECDH10B_2256] | -
2-Methyl-4-amino-5-hydroxymethylpyrimidine diphosphatase | 2-Methyl-4-amino-5-hydroxymethylpyrimidine diphosphate + H2O → 4-Amino-2-methyl-5-phosphomethylpyrimidine + H+ + Phosphate | cytosol | - | cof [ECDH10B_0402] or nudJ [ECDH10B_1206] | -
Chorismate pyruvate lyase | Chorismate → 4-Hydroxybenzoate + Pyruvate | cytosol | 4.1.3.40 | ubiC [ECDH10B_4228] | -
Cobinamide adenyltransferase | ATP + Cobinamide + H+ ⇌ Adenosyl cobinamide + Inorganic triphosphate | cytosol | 2.5.1.17 | btuR [ECDH10B_1385] | -
Adenosyl cobinamide kinase | Adenosyl cobinamide + ATP → Adenosyl cobinamide phosphate + ADP + H+ | cytosol | 2.7.1.156 | cobU [ECDH10B_2137] | -
Adenosyl cobinamide phosphate guanyltransferase | Adenosyl cobinamide phosphate + GTP + H+ → Adenosine-GDP-cobinamide + Diphosphate | cytosol | 2.7.7.62 | cobU [ECDH10B_2137] | -
Adenosylcobalamin 5'-phosphate synthase | Adenosine-GDP-cobinamide + N1-(alpha-D-ribosyl)-5,6-dimethylbenzimidazole → Adenosylcobalamin + GMP + H+ | cytosol | 2.7.8.26 | cobS [ECDH10B_2136] | -
Cob(I)alamin adenosyltransferase | ATP + Cob(I)alamin + H+ ⇌ Adenosylcobalamin + Inorganic triphosphate | cytosol | 2.5.1.17 | btuR [ECDH10B_1385] | -
Adenosylcobalamin phosphate synthase | N1-(5-Phospho-alpha-D-ribosyl)-5,6-dimethylbenzimidazole + Adenosine-GDP-cobinamide → Adenosylcobalamin-phosphate + GMP + H+ | cytosol | - | cobS [ECDH10B_2136] | -
Adenosylcobalamin phosphate phosphatase | Adenosylcobalamin-phosphate [cytosol] + H2O [periplasm] → Adenosylcobalamin [cytosol] + Phosphate [periplasm] | several | - | cobC [ECDH10B_0599] | -
Cyclic pyranopterin monophosphate synthase | GTP + H2O → Cyclic pyranopterin monophosphate + Diphosphate | cytosol | 4.1.99.18 | moaA [ECDH10B_0849] and moaC [ECDH10B_0851] | -
Aspartate 1-decarboxylase | L-Aspartate + H+ → Beta-Alanine + CO2 | cytosol | 4.1.1.15, 4.1.1.11 | panD [ECDH10B_0111] | -
Pantothenate synthase | Beta-Alanine + ATP + (R)-Pantoate → AMP + H+ + (R)-Pantothenate + Diphosphate | cytosol | 6.3.2.1 | panC [ECDH10B_0113] | -
Pantothenate kinase | ATP + (R)-Pantothenate → D-4'-Phosphopantothenate + ADP + H+ | cytosol | 2.7.1.33 | coaA [ECDH10B_4163] | -
Phosphopantothenate-cysteine ligase | D-4'-Phosphopantothenate + CTP + L-Cysteine → N-((R)-4-Phosphopantothenoyl)-L-cysteine + CMP + H+ + Diphosphate | cytosol | 6.3.2.5 | dfp [ECDH10B_3821] | -
Phosphopantothenoylcysteine decarboxylase | N-((R)-4-Phosphopantothenoyl)-L-cysteine + H+ → CO2 + Pantetheine 4'-phosphate | cytosol | 4.1.1.36 | dfp [ECDH10B_3821] | -
Pantetheine-phosphate adenylyltransferase | ATP + H+ + Pantetheine 4'-phosphate → Dephospho-CoA + Diphosphate | cytosol | 2.7.7.3 | coaD [ECDH10B_3816] | -
Dephospho-CoA kinase | ATP + Dephospho-CoA → ADP + CoA + H+ | cytosol | 2.7.1.24 | coaE [ECDH10B_0084] | -
Triphosphoribosyl-dephospho-CoA synthase | ATP + Dephospho-CoA → 2'-(5''-triphosphoribosyl)-3'-dephospho-CoA + Adenine | cytosol | 2.4.2.52 | citG [ECDH10B_0573] | -
L-aspartate oxidase | L-Aspartate + Ubiquinone-8 → H+ + Iminoaspartate + Ubiquinol-8 | cytosol | - | nadB [ECDH10B_2742] | -
Quinolinate synthase | Dihydroxyacetone phosphate + Iminoaspartate → 2 H2O + Phosphate + Quinolinate | cytosol | 2.5.1.72 | nadA [ECDH10B_0817] | -
Nicotinate-nucleotide diphosphorylase (carboxylating) | 2 H+ + 5-Phospho-alpha-D-ribose 1-diphosphate + Quinolinate → CO2 + Nicotinate D-ribonucleotide + Diphosphate | cytosol | 2.4.2.19 | nadC [ECDH10B_0089] | -
Nicotinate-nucleotide dimethylbenzimidazole phosphoribosyltransferase | 5,6-Dimethylbenzimidazole + Nicotinate D-ribonucleotide → N1-(5-Phospho-alpha-D-ribosyl)-5,6-dimethylbenzimidazole + H+ + Nicotinate | cytosol | 2.4.2.21 | cobT [ECDH10B_2135] | -
Alpha-ribazole 5-phosphate phosphatase | N1-(5-Phospho-alpha-D-ribosyl)-5,6-dimethylbenzimidazole + H2O → Phosphate + N1-(alpha-D-ribosyl)-5,6-dimethylbenzimidazole | cytosol | 3.1.3.73 | cobC [ECDH10B_0599] | -
Nicotinic acid mononucleotide pyrophosphorylase | ATP + H2O + Nicotinate + 5-Phospho-alpha-D-ribose 1-diphosphate → ADP + Nicotinate D-ribonucleotide + Phosphate + Diphosphate | cytosol | 6.3.4.21 | pncB [ECDH10B_1001] | -
3,4-Dihydroxy-2-butanone-4-phosphate synthase | D-Ribulose 5-phosphate → 3,4-dihydroxy-2-butanone 4-phosphate + Formate + H+ | cytosol | 4.1.99.12 | ribB [ECDH10B_3215] | -
Riboflavin synthase | 4-(1-D-Ribitylamino)-5-aminouracil + 3,4-dihydroxy-2-butanone 4-phosphate → 6,7-Dimethyl-8-(1-D-ribityl)lumazine + 2 H2O + Phosphate | cytosol | 2.5.1.9, 2.5.1.78 | ribC [ECDH10B_1796] | -
Riboflavin synthase | 2 6,7-Dimethyl-8-(1-D-ribityl)lumazine → 4-(1-D-Ribitylamino)-5-aminouracil + Riboflavin | cytosol | 2.5.1.9 | ribE [ECDH10B_0371] | -
Flavin reductase | H+ + NADPH + Riboflavin → NADP+ + Reduced riboflavin | cytosol | 1.5.1.41, 1.5.1.30 | fre [ECDH10B_4033] or (cysI and cysJ [ECDH10B_2932]) | -
Flavin reductase (NAD) | H+ + NADH + Riboflavin → NAD+ + Reduced riboflavin | cytosol | 1.5.1.41, 1.5.1.36 | fre [ECDH10B_4033] | -
Riboflavin kinase | ATP + Riboflavin → ADP + FMN + H+ | cytosol | 2.7.1.26 | ribF [ECDH10B_0026] | -
FMN adenylyltransferase | ATP + FMN + H+ → FAD + Diphosphate | cytosol | 2.7.7.2 | ribF [ECDH10B_0026] | -
FMN reductase | FMN + H+ + NADH → Reduced FMN + NAD+ | cytosol | 1.5.1.41, 1.5.1.42, 1.5.1.36, 1.5.1.39, 1.5.1.- | ssuE [ECDH10B_1007] or fre [ECDH10B_4033] | -
FMN reductase | FMN + H+ + NADPH → Reduced FMN + NADP+ | cytosol | 1.5.1.38, 1.5.1.39, 1.5.1.- | fre [ECDH10B_4033] or ssuE [ECDH10B_1007] or (cysI and cysJ [ECDH10B_2932]) | -
L-aspartate oxidase | L-Aspartate + Menaquinone 8 → H+ + Iminoaspartate + Menaquinol 8 | cytosol | - | nadB [ECDH10B_2742] | -
L-aspartate oxidase | L-Aspartate + Fumarate → H+ + Iminoaspartate + Succinate | cytosol | 1.5.99 | nadB [ECDH10B_2742] | -
L-aspartate oxidase | L-Aspartate + O2 → Hydrogen peroxide + H+ + Iminoaspartate | cytosol | 1.4.3.16 | nadB [ECDH10B_2742] | -
2,3-dihydroxybenzoylserine hydrolase | 2,3-dihydroxybenzoylserine + H2O → 2,3-Dihydroxybenzoate + L-Serine | cytosol | - | - | -
2,3-dihydro-2,3-dihydroxybenzoate dehydrogenase | 2,3-Dihydro-2,3-dihydroxybenzoate + NAD+ ⇌ 2,3-Dihydroxybenzoate + H+ + NADH | cytosol | 1.3.1.28 | entA [ECDH10B_0556] | -
2,3-dihydroxybenzoate adenylate synthase | 2,3-Dihydroxybenzoate + ATP + H+ → (2,3-Dihydroxybenzoyl)adenylate + Diphosphate | cytosol | 2.7.7.58 | entE [ECDH10B_0554] | -
Enterochelin synthase | 3 (2,3-Dihydroxybenzoyl)adenylate + 3 L-seryl-AMP → 6 AMP + Enterochelin + 9 H+ | cytosol | - | entD [ECDH10B_0542] | -
(L-seryl)adenylate synthase | ATP + H+ + L-Serine ⇌ Diphosphate + L-seryl-AMP | cytosol | - | entF [ECDH10B_0546] | -
1-Deoxy-D-xylulose kinase | ATP + 1-deoxy-D-xylulose → ADP + 1-deoxy-D-xylulose 5-phosphate + H+ | cytosol | 2.7.1 | xylB [ECDH10B_3745] | -
Erythrose 4-phosphate dehydrogenase | D-Erythrose 4-phosphate + H2O + NAD+ ⇌ 4-Phospho-D-erythronate + 2 H+ + NADH | cytosol | 1.2.1.72 | epd [ECDH10B_3102] or gapA [ECDH10B_1917] | -
Erythronate 4-phosphate (4per) dehydrogenase | 4-Phospho-D-erythronate + NAD+ ⇌ H+ + NADH + 2-Oxo-3-hydroxy-4-phosphobutanoate | cytosol | 1.1.1.290 | pdxB [ECDH10B_2482] | -
FAD reductase | FAD + H+ + NADH → FADH2 + NAD+ | cytosol | 1.5.1.37, 1.5.1.36, 1.5.1.45 | fre [ECDH10B_4033] | -
FAD reductase | FAD + H+ + NADPH → FADH2 + NADP+ | cytosol | 1.5.1.45, 1.5.1.30 | cysI and cysJ [ECDH10B_2932] | -
GDP diphosphokinase | ATP + GDP → AMP + H+ + Guanosine 3',5'-bis(diphosphate) | cytosol | 2.7.6.5 | spoT [ECDH10B_3832] | -
Guanosine-3',5'-bis(diphosphate) 3'-diphosphatase | H2O + Guanosine 3',5'-bis(diphosphate) → GDP + Diphosphate | cytosol | 3.1.7.2 | spoT [ECDH10B_3832] | -
Guanosine 3'-diphosphate 5'-triphosphate 3'-diphosphatase | Guanosine 3'-diphosphate 5'-triphosphate + H2O → GTP + Diphosphate | cytosol | 3.1.7.2 | spoT [ECDH10B_3832] | -
Glutathione hydralase (periplasmic) | Reduced glutathione + H2O → Cys Gly + L-Glutamate | periplasm | 3.4.19.13 | ggt [ECDH10B_3621] | -
GTP cyclohydrolase I | GTP + H2O → 2-Amino-4-hydroxy-6-(erythro-1,2,3-trihydroxypropyl)dihydropteridine triphosphate + Formate + H+ | cytosol | 3.5.4.16 | folE [ECDH10B_2310] | -
6-carboxy-5,6,7,8-tetrahydropterin synthase | 2-Amino-4-hydroxy-6-(erythro-1,2,3-trihydroxypropyl)dihydropteridine triphosphate + H2O → Acetaldehyde + 6-carboxy-5,6,7,8-tetrahydropterin + H+ + Inorganic triphosphate | cytosol | 4.1.2.50 | sscR [ECDH10B_2933] | -
7-deaza-7-carboxyguanine synthase | 6-carboxy-5,6,7,8-tetrahydropterin + H+ → 7-deaza-7-carboxyguanine + Ammonium | cytosol | 4.3.99.3 | - | -
7-cyano-7-carbaguanine synthase | ATP + 7-deaza-7-carboxyguanine + Ammonium → ADP + H2O + H+ + Phosphate + 7-cyano-7-carbaguanine | cytosol | 6.3.4.20 | queC [ECDH10B_0400] | -
7-cyano-7-deazaguanine reductase | 3 H+ + 2 NADPH + 7-cyano-7-carbaguanine → 2 NADP+ + 7-aminomethyl-7-deazaguanine | cytosol | 1.7.1.13 | queF [ECDH10B_2963] | -
Dihydroneopterin triphosphate pyrophosphatase | 2-Amino-4-hydroxy-6-(erythro-1,2,3-trihydroxypropyl)dihydropteridine triphosphate + H2O → Dihydroneopterin monophosphate + H+ + Diphosphate | cytosol | 3.6.1.67 | mutT [ECDH10B_0081] or nudB [ECDH10B_2006] | -
Dihydroneopterin monophosphate dephosphorylase | Dihydroneopterin monophosphate + H2O → Dihydroneopterin + Phosphate | cytosol | 3.6.1.- | - | -
Dihydroneopterin aldolase reversible | Dihydroneopterin ⇌ 6-hydroxymethyl dihydropterin + Glycolaldehyde | cytosol | 4.1.2.25 | folB [ECDH10B_3233] | -
6-hydroxymethyl-dihydropterin pyrophosphokinase | 6-hydroxymethyl dihydropterin + ATP → 6-hydroxymethyl-dihydropterin pyrophosphate + AMP + H+ | cytosol | 2.7.6.3 | folK [ECDH10B_0122] | -
Dihydroneopterin epimerase | Dihydroneopterin ⇌ Dihydromonapterin | cytosol | - | folB [ECDH10B_3233] | -
Dihydromonapterin reductase | Dihydromonapterin + H+ + NADPH → NADP+ + Tetrahydromonapterin | cytosol | - | folM [ECDH10B_1739] | -
Dihydroneopterin triphosphate 2'-epimerase | 2-Amino-4-hydroxy-6-(erythro-1,2,3-trihydroxypropyl)dihydropteridine triphosphate ⇌ Dihydromonapterin-triphosphate | cytosol | 5.1.99. | folX [ECDH10B_2465] | -
GTP cyclohydrolase II (25drapp) | GTP + 3 H2O → 2,5-Diamino-6-(ribosylamino)-4-(3H)-pyrimidinone 5'-phosphate + Formate + 2 H+ + Diphosphate | cytosol | 3.5.4.25 | ribA [ECDH10B_1394] | -
Diaminohydroxyphosphoribosylaminopryrimidine deaminase (25drapp) | 2,5-Diamino-6-(ribosylamino)-4-(3H)-pyrimidinone 5'-phosphate + H2O + H+ → 5-Amino-6-(5'-phosphoribosylamino)uracil + Ammonium | cytosol | 3.5.4.26 | ribD [ECDH10B_0370] | -
5-amino-6-(5-phosphoribosylamino)uracil reductase | 5-Amino-6-(5'-phosphoribosylamino)uracil + H+ + NADPH → 5-Amino-6-(5'-phosphoribitylamino)uracil + NADP+ | cytosol | 1.1.1.193 | ribD [ECDH10B_0370] | -
Pyrimidine phosphatase | 5-Amino-6-(5'-phosphoribitylamino)uracil + H2O → 4-(1-D-Ribitylamino)-5-aminouracil + Phosphate | cytosol | 3.1.3.104, 3.1.3.- | - | -
Guanosine-5'-triphosphate,3'-diphosphate diphosphatase | Guanosine 3'-diphosphate 5'-triphosphate + H2O → H+ + Phosphate + Guanosine 3',5'-bis(diphosphate) | cytosol | 3.6.1.40, 3.6.1.11 | gpp [ECDH10B_3968] | -
Hydroxyethylthiazole kinase | 4-Methyl-5-(2-hydroxyethyl)-thiazole + ATP → 4-Methyl-5-(2-phosphoethyl)-thiazole + ADP + H+ | cytosol | 2.7.1.50 | thiM [ECDH10B_2257] | -
Hydroxymethylpyrimidine kinase (ATP) | 4-Amino-5-hydroxymethyl-2-methylpyrimidine + ATP → 4-Amino-2-methyl-5-phosphomethylpyrimidine + ADP + H+ | cytosol | 2.7.1.49 | thiD [ECDH10B_2256] or pdxK [ECDH10B_2583] | -
Isochorismate synthase | Chorismate ⇌ Isochorismate | cytosol | 5.4.4.2 | menF [ECDH10B_2426] | -
Isochorismatase | H2O + Isochorismate → 2,3-Dihydro-2,3-dihydroxybenzoate + Pyruvate | cytosol | 3.3.2.1 | entB [ECDH10B_0555] | -
Isochorismate synthase | Chorismate → Isochorismate | cytosol | 5.4.4.2 | entC [ECDH10B_0553] | -
Lipoate-ATP adenylate transferase | ATP + Lipoate → Lipoyl-AMP + Diphosphate | cytosol | 6.3.1.20, 2.7.7.63 | lplA [ECDH10B_4544] | -
Lipoyl-adenylate protein ligase | Lipoyl-AMP → AMP + Lipoate (protein bound) | cytosol | - | lplA [ECDH10B_4544] | -
Lipoyl(octanoyl) transferase | H+ + Octanoyl-ACP (n-C8:0ACP) → Acyl carrier protein + Octanoate (protein bound) | cytosol | - | lipB [ECDH10B_0591] | -
Malonyl-CoA methyltransferase | S-Adenosyl-L-methionine + Malonyl CoA → S-Adenosyl-L-homocysteine + Malonyl-CoA methyl ester | cytosol | - | bioC [ECDH10B_0845] | -
3-Oxo-glutaryl-[ACP] methyl ester synthase | H+ + Malonyl-[acyl-carrier protein] + Malonyl-CoA methyl ester → CO2 + CoA + 3-Oxo-glutaryl-[acyl-carrier protein] methyl ester | cytosol | - | fabH [ECDH10B_1163] | -
3-Oxo-glutaryl-[ACP] methyl ester reductase | H+ + NADPH + 3-Oxo-glutaryl-[acyl-carrier protein] methyl ester → 3-Hydroxyglutaryl-[acyl-carrier protein] methyl ester + NADP+ | cytosol | - | fabG [ECDH10B_1165] | -
3-Oxo-glutaryl-[ACP] methyl ester dehydratase | 3-Hydroxyglutaryl-[acyl-carrier protein] methyl ester → Enoylglutaryl-[acyl-carrier protein] methyl ester + H2O | cytosol | 4.2.1.59 | fabZ [ECDH10B_0160] | -
Enoylglutaryl-[ACP] methyl ester reductase | Enoylglutaryl-[acyl-carrier protein] methyl ester + H+ + NADPH → Glutaryl-[acyl-carrier protein] methyl ester + NADP+ | cytosol | 1.3.1.10 | fabI [ECDH10B_1405] | -
3-Oxo-pimeloyl-[ACP] methyl ester synthase | Glutaryl-[acyl-carrier protein] methyl ester + H+ + Malonyl-[acyl-carrier protein] → Acyl carrier protein + CO2 + 3-Oxo-pimeloyl-[acyl-carrier protein] methyl ester | cytosol | - | fabB [ECDH10B_2485] | -
3-Oxo-pimeloyl-[ACP] methyl ester reductase | H+ + NADPH + 3-Oxo-pimeloyl-[acyl-carrier protein] methyl ester → 3-Hydroxypimeloyl-[acyl-carrier protein] methyl ester + NADP+ | cytosol | - | fabG [ECDH10B_1165] | -
3-Oxo-pimeloyl-[ACP] methyl ester dehydratase | 3-Hydroxypimeloyl-[acyl-carrier protein] methyl ester → Enoylpimeloyl-[acyl-carrier protein] methyl ester + H2O | cytosol | 4.2.1.59 | fabZ [ECDH10B_0160] | -
Enoylpimeloyl-[ACP] methyl ester reductase | Enoylpimeloyl-[acyl-carrier protein] methyl ester + H+ + NADPH → NADP+ + Pimeloyl-[acyl-carrier protein] methyl ester | cytosol | 1.3.1.10 | fabI [ECDH10B_1405] | -
Pimeloyl-[ACP] methyl ester esterase | H2O + Pimeloyl-[acyl-carrier protein] methyl ester → Methanol + Pimeloyl-[acyl-carrier protein] | cytosol | 3.1.1.85 | bioH [ECDH10B_3587] | -
NAD diphosphatase | H2O + NAD+ → AMP + 2 H+ + NMN | cytosol | 3.6.1.22, 3.6.1.9 | nudC [ECDH10B_4185] or ligA [ECDH10B_2576] | -
Nicotinamide-nucleotide adenylyltransferase | ATP + H+ + NMN → NAD+ + Diphosphate | cytosol | 2.7.7.18, 2.7.7.1 | nadR [ECDH10B_4548] or nadD [ECDH10B_0600] | -
Nicotinamide-nucleotide amidase | H2O + NMN → Ammonium + Nicotinate D-ribonucleotide | cytosol | 3.5.1.42 | - | -
NMN nucleosidase | H2O + NMN → H+ + Nicotinamide + Alpha-D-Ribose 5-phosphate | cytosol | 3.2.2.14 | - | -
Nicotinamidase | H2O + Nicotinamide → Nicotinate + Ammonium | cytosol | 3.5.1.19 | pncA [ECDH10B_1906] | -
NAD kinase | ATP + NAD+ → ADP + H+ + NADP+ | cytosol | 2.7.1.23 | yfjB [ECDH10B_2781] | -
NAD nucleosidase | H2O + NAD+ → ADPribose + H+ + Nicotinamide | cytosol | 3.5.1.-, 3.2.2.5, 3.2.2.6 | - | -
NADP phosphatase | H2O + NADP+ → NAD+ + Phosphate | cytosol | 3.1.3.2, 3.1.3.-, 3.1.3.1 | - | -
NAD synthase (nh3) | ATP + Deamino-NAD+ + Ammonium → AMP + H+ + NAD+ + Diphosphate | cytosol | 6.3.5.1, 6.3.1.5 | nadE [ECDH10B_1878] | -
3-methyl-2-oxobutanoate hydroxymethyltransferase | 3-Methyl-2-oxobutanoate + H2O + 5,10-Methylenetetrahydrofolate → 2-Dehydropantoate + 5,6,7,8-Tetrahydrofolate | cytosol | 2.1.2.11 | panB [ECDH10B_0114] | -
2-dehydropantoate 2-reductase | 2-Dehydropantoate + H+ + NADPH → NADP+ + (R)-Pantoate | cytosol | 1.1.1.169 | panE [ECDH10B_0381] or ilvC [ECDH10B_3963] | -
Octanoate non-lipoylated apo domain ligase | ATP + H+ + Octanoate (n-C8:0) → AMP + Octanoate (protein bound) + Diphosphate | cytosol | - | lplA [ECDH10B_4544] | -
Thiamine kinase | ATP + Thiamin → ADP + H+ + Thiamin monophosphate | cytosol | 2.7.1.89 | thiK [ECDH10B_1178] | -
Biotin sulfoxide reductase | D-biotin d-sulfoxide + H+ + NADH → Biotin + H2O + NAD+ | cytosol | - | bisC [ECDH10B_3730] | -
Nmn hydrolysis | H2O + NMN → Phosphate + N Ribosylnicotinamide | extracellular space | 3.1.3.5, 3.1.3.- | sscR [ECDH10B_2933] | -
Ribosylnicotinamide kinase | ATP + N Ribosylnicotinamide → ADP + H+ + NMN | cytosol | 2.7.1.22 | nadR [ECDH10B_4548] | -
Biotin sulfoxide reductase | D-biotin d-sulfoxide + H+ + NADPH → Biotin + H2O + NADP+ | cytosol | 1.-.-.- | bisC [ECDH10B_3730] | -
Tyrosine lyase | S-Adenosyl-L-methionine + NADPH + L-Tyrosine → P-Cresol + 5'-Deoxyadenosine + Dehydroglycine + H+ + L-Methionine + NADP+ | cytosol | 4.1.99.19 | thiG [ECDH10B_4179] | -

Subsystem: Cofactor and Prosthetic Group Biosynthesis